CD2AP (Homo sapiens): relations recorded in Comparative Toxicogenomics Database
Pathway Commons computed the links between genes from records about chemicals. Many just mean that two genes share a chemical or a treatment in the cited papers.

CD2AP has its expression controlled by FGF2 [PMID 37664457].
CD2AP has its state changed by AQP7 [PMID 11972053, 32406909]; AQP9 [PMID 11972053, 19341753, 32406909]; AS3MT [PMID 28537708, 32406909]; CTSL [PMID 23968587, 32406909]; GSTO1 [PMID 16930657, 32406909]; OGA; PNP [PMID 12928150, 19248796, 32406909]; SLCO1B1 [PMID 16479312, 32406909].
CD2AP is affected by (-)-epigallocatechin 3-gallate [PMID 22079256]; Arsenic [PMID 25304211]; FR900359 [PMID 37730182]; Resveratrol [PMID 23557933]; acrylamide [PMID 32763439]; all-trans-retinoic acid [PMID 33167477]; aristolochic acid A [PMID 33212167]; arsenite(3-) [PMID 32406909]; bisphenol A [PMID 37567409]; caffeine [PMID 35688186]; carbamazepine [PMID 25979313]; cobalt dichloride [PMID 19320972]; enzyme inhibitor [PMID 23301498]; ivermectin [PMID 32959892]; methylmercury chloride [PMID 23179753]; oxidopamine [PMID 18535749]; paracetamol [PMID 21420995, 22230336, 33387578]; perfluorooctane-1-sulfonic acid [PMID 27153767]; perfluorooctanoic acid [PMID 26879310]; potassium chromate [PMID 22079256]; quercetin [PMID 35688186]; ribonucleotide; simvastatin [PMID 16710349].
CD2AP is in a complex with G3BP1.